# Potassium nitrate
KEGG compound C13557

## Properties
  Formula: KNO3
  Exact mass: 100.9515
  Mol weight: 101.10

## Comment
  Same as: D02051

## Cross-references
  CAS: 7757-79-1
  PubChem: 853920
